Relations of Homo sapiens PAN3-AS1 in Comparative Toxicogenomics Database, through Pathway Commons
This database curates links between chemicals and genes. Its gene-to-gene pairs are inferred by rule, often only because both genes are linked to the same chemical, so the cited papers may not show a direct effect.

PAN3-AS1 has its expression controlled by NOG [PMID 27188386].
PAN3-AS1 is affected by dorsomorphin [PMID 27188386]; trichostatin A [PMID 26272509, 27188386]; valproic acid [PMID 23179753, 24383497, 26272509, 27188386].